microRNA: hsa-miR-449b-5p
Species: Homo sapiens
Database: DIANA-TarBase

Experimentally supported targets (112):
- ACSL4 (acyl-CoA synthetase long chain family member 4)
- ADGRD1 (adhesion G protein-coupled receptor D1)
- AFDN (afadin, adherens junction formation factor)
- ANKHD1-EIF4EBP3 (ANKHD1-EIF4EBP3 readthrough)
- ANKRD17 (ankyrin repeat domain 17)
- AP2S1 (adaptor related protein complex 2 subunit sigma 1)
- ARFGEF2 (ARF guanine nucleotide exchange factor 2)
- ARHGDIA (Rho GDP dissociation inhibitor alpha)
- ATP13A3 (ATPase 13A3)
- ATP5PD (ATP synthase peripheral stalk subunit d)
- ATXN7L3B (ataxin 7 like 3B)
- BTBD7 (BTB domain containing 7)
- CCDC50 (coiled-coil domain containing 50)
- CDC27 (cell division cycle 27)
- CDK17 (cyclin dependent kinase 17)
- CDS2 (CDP-diacylglycerol synthase 2)
- CERS2 (ceramide synthase 2)
- CFAP43 (cilia and flagella associated protein 43)
- CHD1 (chromodomain helicase DNA binding protein 1)
- CHD4 (chromodomain helicase DNA binding protein 4)
- CHD8 (chromodomain helicase DNA binding protein 8)
- CLCN3 (Cl-/H+ antiporter 3)
- CLDN12 (claudin 12)
- CNOT1 (CCR4-NOT transcription complex subunit 1)
- CNOT4 (CCR4-NOT transcription complex subunit 4)
- COLGALT2 (collagen beta(1-O)galactosyltransferase 2)
- CTSB (cathepsin B)
- CYFIP2 (cytoplasmic FMR1 interacting protein 2)
- DBNL (drebrin like)
- DCHS1 (dachsous cadherin-related 1)
- DEPP1 (DEPP autophagy regulator 1)
- DICER1 (dicer 1, ribonuclease III)
- DIP2A (DIP2 acetate--CoA ligase A)
- DNAJC10 (DnaJ heat shock protein family (Hsp40) member C10)
- EFL1 (elongation factor like GTPase 1)
- EPB41L3 (erythrocyte membrane protein band 4.1 like 3)
- FGD6 (FYVE, RhoGEF and PH domain containing 6)
- FHIP2B (FHF complex subunit HOOK interacting protein 2B)
- GANAB (glucosidase II alpha subunit)
- GFOD2 (Gfo/Idh/MocA-like oxidoreductase domain containing 2)
- GLRX3 (glutaredoxin 3)
- GLS (glutaminase)
- GRIPAP1 (GRIP1 associated protein 1)
- HGSNAT (heparan-alpha-glucosaminide N-acetyltransferase)
- HK1 (hexokinase 1)
- HNF4A (hepatocyte nuclear factor 4 alpha)
- HNRNPUL1 (heterogeneous nuclear ribonucleoprotein U like 1)
- HOMEZ (homeobox and leucine zipper encoding)
- IL1R1 (interleukin 1 receptor type 1)
- IRF2BP2 (interferon regulatory factor 2 binding protein 2)
- ITPR3 (inositol 1,4,5-trisphosphate receptor type 3)
- KHNYN (KH and NYN domain containing)
- KMT2A (lysine methyltransferase 2A)
- KMT2D (lysine methyltransferase 2D)
- LDHA (lactate dehydrogenase A)
- LIMA1 (LIM domain and actin binding 1)
- LZTFL1 (leucine zipper transcription factor like 1)
- MAML3 (mastermind like transcriptional coactivator 3)
- MARCKS (myristoylated alanine rich protein kinase C substrate)
- MRPL33 (mitochondrial ribosomal protein L33)
- NECTIN1 (nectin cell adhesion molecule 1)
- NOTCH3 (notch receptor 3)
- NPC2 (NPC intracellular cholesterol transporter 2)
- NTN1 (netrin 1)
- NTN4 (netrin 4)
- NUFIP2 (nuclear FMR1 interacting protein 2)
- PHF2 (PHD finger protein 2)
- PLK2 (polo like kinase 2)
- PPP1R11 (protein phosphatase 1 regulatory inhibitor subunit 11)
- PPP3CA (protein phosphatase 3 catalytic subunit alpha)
- PREPL (prolyl endopeptidase like)
- PRMT2IP (PRMT2 interacting protein)
- PRRC2C (proline rich coiled-coil 2C)
- PTDSS2 (phosphatidylserine synthase 2)
- PTPN23 (protein tyrosine phosphatase non-receptor type 23)
- PTPRM (protein tyrosine phosphatase receptor type M)
- PVR (PVR cell adhesion molecule)
- RAI14 (retinoic acid induced 14)
- RANGAP1 (Ran GTPase activating protein 1)
- RAPH1 (Ras association (RalGDS/AF-6) and pleckstrin homology domains 1)
- RBCK1 (RANBP2-type and C3HC4-type zinc finger containing 1)
- RCN1 (reticulocalbin 1)
- RNF135 (ring finger protein 135)
- RNF145 (ring finger protein 145)
- RNF24 (ring finger protein 24)
- SCRN1 (secernin 1)
- SENP8 (SUMO peptidase family member, NEDD8 specific)
- SERP1 (stress associated endoplasmic reticulum protein 1)
- SERPINE1 (serpin family E member 1)
- SLC30A6 (solute carrier family 30 member 6)
- SLC48A1 (solute carrier family 48 member 1)
- SLC8A2 (solute carrier family 8 member A2)
- SOCS5 (suppressor of cytokine signaling 5)
- SRSF11 (serine and arginine rich splicing factor 11)
- STAT4 (signal transducer and activator of transcription 4)
- STC1 (stanniocalcin 1)
- STC2 (stanniocalcin 2)
- STEAP3 (STEAP3 metalloreductase)
- SYCN (syncollin)
- TBL1XR1 (TBL1X/Y related 1)
- TCF7L2 (transcription factor 7 like 2)
- THBS1 (thrombospondin 1)
- TMEM263 (transmembrane protein 263)
- TRAFD1 (TRAF-type zinc finger domain containing 1)
- UBE4A (ubiquitination factor E4A)
- USH2A (usherin)
- USP20 (ubiquitin specific peptidase 20)
- VCL (vinculin)
- WWP2 (WW domain containing E3 ubiquitin protein ligase 2)
- XBP1 (X-box binding protein 1)
- ZNF33B (zinc finger protein 33B)
- ZZEF1 (zinc finger ZZ-type and EF-hand domain containing 1)
